sulfite oxidation IV

Organism: Mus musculus
Source: MouseCyc (gene list; steps from MetaCyc)

Identifier: PWY-5326
Pathway class: Sulfite Oxidation
Expected taxonomic range: Viridiplantae; Metazoa
References: PMID 11598126, 16307306, 16407262, 956383, 14956, 16048997, 9242907, 8586770, 15653809

Summary (from the reference record of this pathway):
Sulfite is generated endogenously by the metabolism of sulfur-containing amino acids such as methionine and cysteine. In addition, sulfite is formed from sulfur dioxide, an environmental pollutant, and is provided exogenously, either as a constituent of certain fruits, or as a preservative in dried fruits, vegetables and wine [PMID 8586770].

Sulfite oxidase (EC 1.8.3.1) is a metallohemoprotein with molybdenum and protoheme as prosthetic groups mainly found in eukaryotes. The enzyme is located in the mitochondrial intermembrane space, and is active mostly in the liver, where it catalyzes the oxidation of sulfite to sulfate. This oxidation is the terminal reaction in the oxidative degradation of the sulfur-containing amino acids cysteine and methionine (see superpathway of methionine salvage and degradation).

The enzyme has been isolated from different sources and exists as a homodimer of molecular weight in the range 101-110 kDa. Each subunit can be proteolytically cleaved into two domains [PMID 14956], the smaller of which contains a b5 cytochrome, while the larger harbors a molybdenum cofactor [PMID 9242907].

Sulfite oxidase deficiency is a lethal genetic disease that results from defects either in the genes encoding proteins involved in molybdenum cofactor biosynthesis or in the sulfite oxidase gene itself [PMID 16048997].

In plants

Sulfite in excess will cause damage to the organism, by breaking disulfide bridges (sulfitolysis), forming metabolic inhibitors such as hydroxysulfonates and interfere with the availability of essential cations required for nutrition [Heber98].

Sulfite oxidation is different in plants and animals. In vertebrates the role of sulfite oxidation lays in the detoxification of sulfite derived from the decomposition of sulfur-containing amino acids. Plants assimilate sulfur by reducing sulfate via sulfite to sulfide to form cysteine. One major point is the different location of sulfite oxidase (SO). The enzyme is found in vertebrates in the mitochondria whereas the plant SO has been localized to the peroxisome [PMID 15653809]. Sulfite oxidation constitutes a converse pathway to sulfate assimilation which has been found in chloroplasts. Therefore, peroxisomal sulfite detoxification solves the problem of having two counteracting pathways in the same cell compartment [PMID 16307306].

In contrast to its animal counterpart SO lacks the heme domain, hence being the only known Mo enzyme that possesses no other redox-active centers [PMID 11598126]. It has been demonstrated that the reaction catalyzed by sulfite oxidase involves the conversion of molecular oxygen into hydrogen peroxide [PMID 16407262].

While sulfite produced during the process of sulfate assimilation is fast converted into sulfide, SO has been discussed to serve as 'safety valve' to detoxify increased levels of sulfite [PMID 16307306] which would be harmful to plants. Under such conditions (high sulfite concentration) the catalase in the peroxisomes is inhibited and excess hydrogen peroxide adds sulfite oxidizing capacities in a non-enzymatically way, hence very likely both enzymatic and non-enzymatic steps are involved in the sulfite oxidation in plants [PMID 16407262].

Steps:
1. sulfite + dioxygen + H2O => hydrogen peroxide + sulfate (EC 1.8.3.1; SULFITE-OXIDASE-RXN)

Genes (1): Suox
